Organism: Homo sapiens
Source: UniProt keyword, keyword

Members (3):
1. DYNLT1, KPNA3, NUP153

Category: Virus entry into host cell